Ethinyl Estradiol-Norgestrel Combination
Homo sapiens, Comparative Toxicogenomics Database, MeSH D019304

Ethinyl Estradiol-Norgestrel Combination results in increased expression of protein:
- ESR1 (PMID 11056131)
- ICAM1 (PMID 11996209)
- NOS3 (PMID 14742696)
- SERPINA1 (PMID 4058912)

Ethinyl Estradiol-Norgestrel Combination results in decreased expression of protein:
- SELE, VCAM1 (PMID 11996209)
- MUC1 (PMID 11056131)
